Causal activity model. Organism: Saccharomyces cerevisiae S288C.

1. activity of DUN1 [PMID 34244791]
   is causally upstream of or within double-strand break repair via nonhomologous end joining [PMID 34244791]
Other statements:
- DUN1
- double-strand break repair via nonhomologous end joining
- molecular_function

Gene products: DUN1

Model: DUN1 role in NHEJ